Biological insights obtained by combining logical modeling and experimental data
An integrative model links multiple inputs and signaling pathways to the onset of DNA synthesis in hepatocytes. Jérémy Huard, et al. FEBS J. 2012 Sep;279(18):3290-3313. PMC3466406, F7

Biological insights obtained by combining logical modeling and experimental data. The original model was refined after validation using literature scenarios () as well as our own experimental DNA synthesis data (). Analysis of this model with help of LSS analysis and MIS computation demonstrated the requirement of (a) PI3K and MAPK pathway activation as well as (b) five key species within those pathways for inducing DNA synthesis. Predictions for species whose inhibition blocks HGF-mediated DNA synthesis were verified experimentally employing inhibitors against Akt, PI3K, MEK, CRM1, CDK4/6 or PDK1. The obtained validated model can be used in future applications, e.g. for predicting specific scenarios or as a starting point for the automatic setup of qualitative ODE models using the odefy software.

Text mining of the figure suggests these Homo sapiens genes: EGF, HGF, TNF, GRB2, GSK3B, CDK6, CDK4
Text mining of the figure suggests these Mus musculus genes: Egf, Hgf, Tnf, Grb2, Gsk3b, Pd, Cdk6, Cdk4
